Reaction: CDP (MNXM1102191) + phytyl phosphate (MNXM12689) + H(+) (MNXM1) = CTP (MNXM1103718) + phytol (MNXM2712)
Mass and charge balanced.
Compounds:
- CDP (MNXM1102191; chebi:58069), C9H12N3O11P2, charge -3, SMILES NC1=NC(=O)N([C@@H]2O[C@H](COP(=O)([O-])OP(=O)([O-])[O-])[C@@H](O)[C@H]2O)C=C1
- phytyl phosphate (MNXM12689; chebi:75483), C20H39O4P, charge -2, SMILES C/C(=C\COP(=O)([O-])[O-])CCC[C@H](C)CCC[C@H](C)CCCC(C)C
- H(+) (MNXM1; mnx:PROTON), H, charge 1, SMILES [H+]
- CTP (MNXM1103718; chebi:37563), C9H12N3O14P3, charge -4, SMILES NC1=NC(=O)N([C@@H]2O[C@H](COP(=O)([O-])OP(=O)([O-])OP(=O)([O-])[O-])[C@@H](O)[C@H]2O)C=C1
- phytol (MNXM2712; chebi:17327), C20H40O, charge 0, SMILES C/C(=C\CO)CCC[C@H](C)CCC[C@H](C)CCCC(C)C

The same reaction in each source database:
- KEGG: CTP + Phytol <=> CDP + Phytyl phosphate
- MetaCyc: phytol + CTP => H+ + phytyl monophosphate + CDP
- Rhea: phytol + CTP = phytyl phosphate + CDP + H(+)
- ModelSEED: CTP + Phytol = H+ + CDP + phytolmonophosphate

Names: CTP:phytol O-phosphotransferase; RXN-7683.c; RXN-7683.d; phytol kinase
EC numbers: 2.7.1.-; 2.7.1.182 (phytol kinase)
Source identifiers: KEGG R10659, MetaCyc RXN-7683, Rhea 38055, ModelSEED rxn24376, ModelSEED rxn24377
MetaNetX MNXR113980
